Pathway figure: Human–rat integrated microRNAs profiling identified a new neonatal cerebral hypoxic–ischemic pathway melatonin‐sensitive
Paper: Human–rat integrated microRNAs profiling identified a new neonatal cerebral hypoxic–ischemic pathway melatonin‐sensitive. Michael D. Weiss, et al. J Pineal Res. 2022 Sep;73(2):e12818. PMC9540681, F2
Text mining of the figure suggests these Homo sapiens genes: EGF, NGF, IGF1, SHE, PTEN, GRB2, MTOR, CDK6, CDK4, BAX

Caption: Unified pathway of the common Kyoto Encyclopedia of Genes and Genomes (KEGG) pathways—the neonatal cerebral hypoxic–ischemic (NCHI) pathway. The unified pathway, also called the NCHI pathway, was elaborated from the interchange of information between the KEGG pathways resulting from the bioinformatic analysis of the upregulated microRNAs (miRNAs) in a neonate with neonatal encephalopathy (NE) and in hypoxic–ischemic (HI) rats both treated with melatonin. Herein, the main actors (in yellow and green) involved in HI brain injury mechanisms and positively modulated by melatonin signaling pathways like those related to the calcium signaling pathway, MAPK, the cell cycle, mTOR, and ErbB, even if not in common between NE neonate and HI rats treated with melatonin (Supporting Information: Table ), are tightly connected to, and sometimes part of, the glioma and long‐term potentiation KEGG pathways. In green are highlighted the effectors whose expression levels were evaluated by our group in this manuscript and in our previous work. PKCα, activated by calcium‐dependent mechanisms and also modulated by PKB/Akt checkpoint, regulates the downstream redox and antiapoptotic state, the cell migration, and the mitosis. Akt is directly involved in the mTOR cascade, and hence in cell survival, its signaling is also strictly controlled by PTEN and Ras, a key factor in both Akt and ERK cascade and at the same time is modulated by PKCα. ERK, as part of the MAPK signaling pathway, is strongly related to downstream results such as cell growth, proliferation, and cell cycle. The latter is influenced by the p53 signaling pathway, in particular by Bax and Bak, death promoters: melatonin can reduce Bax translocation to the mitochondria resulting in an antiapoptotic outcome.
